Organism: Homo sapiens
Source: UniProt tissue, tissue

Members (11):
1. BST2, CD28, ENPP1, LIME1, PAG1, PLA2G2F, SIT1, SPN, SYK, UCN, XBP1

Category: Plasma cells